Adenosylcobalamin biosynthesis in Salinispora tropica (strain ATCC BAA-916 / DSM 44818 / JCM 13857 / NBRC 105044 / CNB-440)

Class: Cofactor biosynthesis

Sub-pathway: cob(II)yrinate a,c-diamide from sirohydrochlorin (anaerobic route)
Step 6 of 10: Cobalt-precorrin-5B C(1)-methyltransferase, gene cbiD (Strop_2522), UniProt A4X7W7, EC 2.1.1.195
  Co-precorrin-5B + S-adenosyl-L-methionine = Co-precorrin-6A + S-adenosyl-L-homocysteine [RHEA:26285]
  Evidence for the pathway: by sequence model
